Organism: Homo sapiens

Ligands in cell-cell communication lists:
- WNT5A (Protein Wnt-5a): listed by CellTalkDB, ConnectomeDB2025, LIANA consensus; inferred from the human pair; PMID 21316585

Receptor: VANGL2
Protein name: Vang-like protein 2